ADCY10P1 (Homo sapiens): relations recorded in Comparative Toxicogenomics Database
Gene-to-gene relations here were derived automatically, often by joining two papers through a shared chemical. They need not mean that one gene acts on the other.

ADCY10P1 has its expression controlled by NOG [PMID 27188386].
ADCY10P1 is affected by 4,4'-sulfonyldiphenol [PMID 30616060]; aristolochic acid A [PMID 33212167]; dorsomorphin [PMID 27188386]; endosulfan [PMID 26159488]; entinostat [PMID 26272509, 27188386]; methylmercury chloride [PMID 28001369]; phenylmercury acetate [PMID 27188386]; sodium arsenite [PMID 34032870]; valproic acid [PMID 24383497, 25979313, 26272509, 27188386].